MNXR205868: reaction in the MetaNetX namespace

Reaction: CO2 (MNXM13) + acyl carrier protein (MNXM1563620) + Acetoacetyl-ACP (MNXM1563894) = Acetyl-ACP (MNXM1563880) + Malonyl-[acyl-carrier protein] (MNXM1564024)
Not balanced or not checked.

The same reaction in each source database:
- VMH KAS14: h + Malonyl-[acyl-carrier protein] + Acetyl-ACP => Carbon dioxide + acyl carrier protein + Acetoacetyl-ACP
